EC 2.3.1.7: carnitine O-acetyltransferase (BRENDA) (part 3 of 4)
Reaction: acetyl-CoA + carnitine = CoA + O-acetylcarnitine

Protein in Columba sp.: pigeon [Chase 1965, White 1973, Edwards 1974, Bieber 1981, Ueda 1982, Huckle 1983, Miyazawa 1983, Ueda 1984a, Kispal 1991, Alhomida 1996b, Jernejc 1996, Kawachi 1996b, Brunner 1997, Lian 2002]; pigeon; commercial preparation, Boehringer Mannheim [Christiansen 1978]; studied in [Mittal 1980, Claus 1982, Alhomida 1996a, Alhomida 1996c]; pigeon; commercial preparation, Sigma [Zhong 1985, Gandour 1986, Saeed 1993, Liu 2002]
Natural substrates and products in Columba sp.: acetyl-CoA + carnitine <=> O-acetylcarnitine + CoASH [Chase 1965, White 1973, Edwards 1974, Christiansen 1978, Mittal 1980, Bieber 1981, Claus 1982, Ueda 1982, Huckle 1983, Miyazawa 1983, Ueda 1984a, Zhong 1985, Gandour 1986, Kispal 1991, Saeed 1993, Alhomida 1996a, Alhomida 1996b, Alhomida 1996c, Jernejc 1996, Kawachi 1996b, Brunner 1997, Lian 2002, Liu 2002]; acyl-CoA + carnitine <=> acylcarnitine + CoASH [Chase 1965, White 1973, Edwards 1974, Christiansen 1978, Mittal 1980, Bieber 1981, Claus 1982, Ueda 1982, Huckle 1983, Miyazawa 1983, Ueda 1984a, Zhong 1985, Gandour 1986, Kispal 1991, Saeed 1993, Alhomida 1996a, Alhomida 1996b, Alhomida 1996c, Jernejc 1996, Kawachi 1996b, Brunner 1997, Lian 2002, Liu 2002]; acylcarnitine + CoASH <=> acyl-CoA + carnitine [Chase 1965, White 1973, Edwards 1974, Christiansen 1978, Mittal 1980, Bieber 1981, Claus 1982, Ueda 1982, Huckle 1983, Miyazawa 1983, Ueda 1984a, Zhong 1985, Gandour 1986, Kispal 1991, Saeed 1993, Alhomida 1996a, Alhomida 1996b, Alhomida 1996c, Jernejc 1996, Kawachi 1996b, Brunner 1997, Lian 2002, Liu 2002]; O-acetylcarnitine + CoASH <=> acetyl-CoA + carnitine [Chase 1965, White 1973, Edwards 1974, Christiansen 1978, Mittal 1980, Bieber 1981, Claus 1982, Ueda 1982, Huckle 1983, Miyazawa 1983, Ueda 1984a, Zhong 1985, Gandour 1986, Kispal 1991, Saeed 1993, Alhomida 1996a, Alhomida 1996b, Alhomida 1996c, Jernejc 1996, Kawachi 1996b, Brunner 1997, Lian 2002, Liu 2002]
Substrates and products in Columba sp.: acetyl-CoA + L-(-)carnitine <=> O-acetylcarnitine + CoASH [Chase 1965, White 1973, Edwards 1974, Christiansen 1978, Mittal 1980, Bieber 1981, Claus 1982, Ueda 1982, Huckle 1983, Miyazawa 1983, Ueda 1984a, Zhong 1985, Gandour 1986, Kispal 1991, Saeed 1993, Alhomida 1996a, Alhomida 1996b, Alhomida 1996c, Jernejc 1996, Kawachi 1996b, Brunner 1997, Lian 2002, Liu 2002]; O-acetylcarnitine + CoASH <=> acetyl-CoA + L-(-)carnitine [Chase 1965, White 1973, Edwards 1974, Christiansen 1978, Mittal 1980, Bieber 1981, Claus 1982, Ueda 1982, Huckle 1983, Miyazawa 1983, Ueda 1984a, Zhong 1985, Gandour 1986, Kispal 1991, Saeed 1993, Alhomida 1996a, Alhomida 1996b, Alhomida 1996c, Jernejc 1996, Kawachi 1996b, Brunner 1997, Lian 2002, Liu 2002]; acetyl-CoA + choline -> acetylcholine + CoASH [White 1973]; acetyl-CoA + (trishydroxymethyl)glycine -> acetyl(trishydroxymethyl)glycine + CoASH [Christiansen 1978]; acetyl-CoA + tris(hydroxymethyl)aminoethansulfonic acid -> acetyl-tris(hydroxymethyl)aminoethansulfonic acid + CoASH [Christiansen 1978]; acetyl-CoA + tris(hydroxymethyl)aminomethane -> acetyl-tris(hydroxymethyl)aminomethane + CoASH [Christiansen 1978]; hydroxyethylpiperazineethansulfonic acid is no substrate [Christiansen 1978]; decanoyl-CoA + carnitine <=> decanoylcarnitine + CoASH [Ueda 1982, Miyazawa 1983]; decanoylcarnitine + CoASH <=> decanoyl-CoA + carnitine [Ueda 1982, Miyazawa 1983]; hexanoyl-CoA + carnitine <=> hexanoylcarnitine + CoASH [Ueda 1982, Miyazawa 1983]; hexanoylcarnitine + CoASH <=> hexanoyl-CoA + carnitine [Ueda 1982, Miyazawa 1983]; D-carnitine is no substrate [Huckle 1983, Saeed 1993]; 3-keto-4-pentenoyl-CoA + L-(-)carnitine -> 3-keto-4-pentenoylcarnitine + CoASH [Zhong 1985]; bromoacetyl-CoA + L-(-)carnitine -> bromoacetylcarnitine + CoASH [Zhong 1985]; 3-hydroxy-5,5-dimethylhexanoic acid, 3-acetoxy-5,5-dimethylhexanoic acid, R-(+)-3-hydroxy-5,5-dimethylhexanoic acid and S-(-)-3-hydroxy-5,5-dimethylhexanoic acid are not substrates [Saeed 1993]; butyryl-CoA + L-carnitine -> CoA + O-butyryl-L-carnitine [Alhomida 1996c]; propionyl-CoA + L-carnitine -> CoA + O-propionyl-L-carnitine [Alhomida 1996c]
Inhibitors (-) in Columba sp.: Acetylcholine (competitively inhibits formation of acetylcarnitine) [White 1973]; choline (competitively inhibits formation of acetylcarnitine) [White 1973]; palmitoyl-CoA [Mittal 1980, Huckle 1983]; acetyl-D-carnitine [Huckle 1983]; D-carnitine [Huckle 1983]; 3-keto-4-pentenoyl-CoA (inhibitor only in presence of L-carnitine) [Zhong 1985]; bromoacetyl-CoA [Zhong 1985]; (2R,6S:2S,6R)-6-carboxymethyl-2-hydroxy-2,4,4-trimethylmorpholinium chloride (hemiacetylcarnitinium) [Gandour 1986]; 3-acetoxy-5,5-dimethylhexanoic acid [Saeed 1993]; 3-hydroxy-5,5-dimethylhexanoic acid [Saeed 1993]; R-(+)-3-hydroxy-5,5-dimethylhexanoic acid [Saeed 1993]; S-(-)-3-hydroxy-5,5-dimethylhexanoic acid [Saeed 1993]; bromoacetylcarnitine [Alhomida 1996a]
Ki in Columba sp.: 0.89 mM for (2R,6S:2S,6R)-6-carboxymethyl-2-hydroxy-2,4,4-trimethylmorpholinium chloride [Gandour 1986]; 4.1 mM for 3-acetoxy-5,5-dimethylhexanoic acid (reverse direction) [Saeed 1993]; 7.5 mM for S-(-)-3-hydroxy-5,5-dimethylhexanoic acid [Saeed 1993]; 8.3 mM for 3-hydroxy-5,5-dimethylhexanoic acid [Saeed 1993]; 20.3 mM for R-(+)-3-hydroxy-5,5-dimethylhexanoic acid [Saeed 1993]
KM in Columba sp.: 0.4 mM for carnitine [White 1973]; 8.7 mM for choline [White 1973]; 50 mM for (trishydroxymethyl)glycine [Christiansen 1978]; 0.037 mM for CoASH [Mittal 1980]; 0.12 mM for L-(-)-carnitine [Mittal 1980, Bieber 1981]; 0.034 mM for CoASH [Bieber 1981, Alhomida 1996c]; 0.037 mM for propionyl-CoA [Alhomida 1996c]; 0.044 mM for butyryl-CoA [Alhomida 1996c]
Specific activity in Columba sp.: 119 µmol/min/mg [Chase 1965]; 85 µmol/min/mg [Mittal 1980, Huckle 1983]
Localisation in Columba sp.: mitochondrion (membrane-bound) [Edwards 1974, Alhomida 1996a, Alhomida 1996b, Alhomida 1996c]; microsome [Mittal 1980, Bieber 1981, Ueda 1982, Huckle 1983, Ueda 1984a, Alhomida 1996a, Alhomida 1996b, Alhomida 1996c]; endoplasmic reticulum (smooth and rough) [Bieber 1981]; endoplasmic reticulum [Lian 2002]
Source tissue in Columba sp.: breast muscle [Chase 1965, Edwards 1974, Mittal 1980, Bieber 1981, Claus 1982, Ueda 1982, Ueda 1984a, Zhong 1985, Gandour 1986, Kispal 1991, Saeed 1993, Alhomida 1996b, Liu 2002]; heart [Chase 1965, White 1973, Edwards 1974, Mittal 1980, Bieber 1981, Huckle 1983, Kispal 1991, Alhomida 1996a, Alhomida 1996b, Alhomida 1996c, Jernejc 1996, Brunner 1997]; liver [Chase 1965, Edwards 1974, Mittal 1980, Bieber 1981, Ueda 1982, Huckle 1983, Miyazawa 1983, Ueda 1984a, Gandour 1986, Kispal 1991, Alhomida 1996a, Alhomida 1996b, Jernejc 1996, Kawachi 1996b, Brunner 1997]; muscle [Chase 1965, Edwards 1974, Mittal 1980, Bieber 1981, Claus 1982, Ueda 1982, Huckle 1983, Miyazawa 1983, Ueda 1984a, Zhong 1985, Gandour 1986, Kispal 1991, Saeed 1993, Alhomida 1996a, Alhomida 1996b, Alhomida 1996c, Lian 2002, Liu 2002]
Subunits in Columba sp.: monomer (1 * 75000, SDS-PAGE) [Mittal 1980]; monomer [Huckle 1983, Alhomida 1996c]
Molecular weight in Columba sp.: 55000 Da (gel filtration) [Chase 1965, Mittal 1980]; 75000 Da (SDS-PAGE) [Mittal 1980]; 51000 Da [Bieber 1981]; 58000 Da [Zhong 1985, Alhomida 1996c]
Thermal stability in Columba sp.: 4 °C (precipitated enzyme is stable at) [Chase 1965]
Stability in Columba sp.: enzyme is abolished by detergents, hypotonic media or freeze-thawing [Bieber 1981]
Storage in Columba sp.: 0-4°C, loses little activity when stored for months [Mittal 1980]; 4°C, enzyme is abolished by prolonged storage [Bieber 1981]
Cloning in Columba sp.: cloning, sequencing and heterologous expression of cDNA [Kawachi 1996b]
Application in Columba sp.: analysis (enzyme in pure form facilitates assay of carnitine and its acyl derivatives in tissues) [Chase 1965]; analysis (in medicine and biochemical practice, the enzyme isolated from breast muscle is used analytically) [Claus 1982]
Names used in Columba sp.: CAT [Gandour 1986, Saeed 1993, Alhomida 1996a, Alhomida 1996b, Alhomida 1996c, Jernejc 1996, Lian 2002]; P-CAT [Kawachi 1996b]

Protein in Candida tropicalis: yeast; (Castellani) Berkhout strain pK233(ATCC 20336) [Kawamoto 1978, Ueda 1982, Ueda 1984b, Kawachi 1996b, Sheridan 1996]; yeast; ATCC 32113 [Claus 1982, Kozulic 1987]; yeast [Ueda 1984a, Bieber 1986, Kispal 1991, Jernejc 1996, Kawachi 1996a]
Natural substrates and products in Candida tropicalis: acetyl-CoA + carnitine <=> O-acetylcarnitine + CoASH [Kawamoto 1978, Claus 1982, Ueda 1982, Ueda 1984a, Ueda 1984b, Bieber 1986, Kozulic 1987, Kispal 1991, Jernejc 1996, Kawachi 1996a, Kawachi 1996b, Sheridan 1996]; acyl-CoA + carnitine <=> acylcarnitine + CoASH [Kawamoto 1978, Claus 1982, Ueda 1982, Ueda 1984a, Ueda 1984b, Bieber 1986, Kozulic 1987, Kispal 1991, Jernejc 1996, Kawachi 1996a, Kawachi 1996b, Sheridan 1996]; acylcarnitine + CoASH <=> acyl-CoA + carnitine [Kawamoto 1978, Claus 1982, Ueda 1982, Ueda 1984a, Ueda 1984b, Bieber 1986, Kozulic 1987, Kispal 1991, Jernejc 1996, Kawachi 1996a, Kawachi 1996b, Sheridan 1996]; O-acetylcarnitine + CoASH <=> acetyl-CoA + carnitine [Kawamoto 1978, Claus 1982, Ueda 1982, Ueda 1984a, Ueda 1984b, Bieber 1986, Kozulic 1987, Kispal 1991, Jernejc 1996, Kawachi 1996a, Kawachi 1996b, Sheridan 1996]
Substrates and products in Candida tropicalis: acetyl-CoA + L-(-)carnitine <=> O-acetylcarnitine + CoASH [Kawamoto 1978, Claus 1982, Ueda 1982, Ueda 1984a, Ueda 1984b, Bieber 1986, Kozulic 1987, Kispal 1991, Jernejc 1996, Kawachi 1996a, Kawachi 1996b, Sheridan 1996]; O-acetylcarnitine + CoASH <=> acetyl-CoA + L-(-)carnitine [Kawamoto 1978, Claus 1982, Ueda 1982, Ueda 1984a, Ueda 1984b, Bieber 1986, Kozulic 1987, Kispal 1991, Jernejc 1996, Kawachi 1996a, Kawachi 1996b, Sheridan 1996]; malonyl-CoA + L-(-)carnitine <=> malonylcarnitine + CoASH [Claus 1982]; malonylcarnitine + CoASH <=> malonyl-CoA + L-(-)carnitine (slight transfer of the acyl group to carnitine) [Claus 1982]; crotonyl-CoA is no substrate [Claus 1982]; n-butyryl-CoA + carnitine <=> n-butyrylcarnitine + CoASH [Claus 1982, Sheridan 1996]; n-butyrylcarnitine + CoASH <=> n-butyryl-CoA + carnitine [Claus 1982, Sheridan 1996]; propionyl-CoA + L-(-)carnitine <=> propionylcarnitine + CoASH [Claus 1982, Ueda 1982, Ueda 1984a, Sheridan 1996]; propionylcarnitine + CoASH <=> propionyl-CoA + L-(-)carnitine [Claus 1982, Ueda 1982, Ueda 1984a, Sheridan 1996]; pentanoyl-CoA, hexanoyl-CoA, decanoyl-CoA and palmitoyl-CoA are no substrates [Ueda 1982]; octanoyl-CoA and palmitoyl-CoA are no substrates [Sheridan 1996]
Inhibitors (-) in Candida tropicalis: Ca2+ [Ueda 1982, Jernejc 1996]; Mg2+ [Ueda 1982, Jernejc 1996]; p-chloromercuribenzoic acid [Ueda 1982]
KM in Candida tropicalis: 0.13 mM for acetyl-CoA [Claus 1982]; 3.3 mM for DL-carnitine [Claus 1982]; 0.036 mM for acetyl-CoA (mitochondrial enzyme) [Ueda 1982, Sheridan 1996]; 0.042 mM for acetyl-CoA (peroxisomal enzyme) [Ueda 1982, Sheridan 1996]; 0.1 mM for propionyl-CoA (peroxisomal enzyme) [Ueda 1982, Sheridan 1996]; 0.162 mM for propionyl-CoA (mitochondrial enzyme) [Ueda 1982, Sheridan 1996]; 0.257 mM for CoASH (mitochondrial enzyme) [Ueda 1982]; 0.304 mM for CoASH (peroxisomal enzyme) [Ueda 1982]; 0.417 mM for acetylcarnitine (peroxisomal enzyme) [Ueda 1982]; 0.622 mM for L-carnitine (mitochondrial enzyme, second substrate acetyl-CoA) [Ueda 1982]; 0.639 mM for acetylcarnitine (mitochondrial enzyme) [Ueda 1982]; 0.655 mM for L-carnitine (peroxisomal enzyme, second substrate propionyl-CoA) [Ueda 1982]; 0.719 mM for L-carnitine (peroxisomal enzyme, second substrate acetyl-CoA) [Ueda 1982]; 0.774 mM for L-carnitine (mitochondrial enzyme, second substrate propionyl-CoA) [Ueda 1982]
Specific activity in Candida tropicalis: 0.021 µmol/min/mg [Claus 1982]; 88.5 µmol/min/mg (peroxisomal enzyme) [Ueda 1982]; 113 µmol/min/mg [Ueda 1982]; 80 µmol/min/mg (cytoplasmic CAT) [Kozulic 1987]; 88 µmol/min/mg (peroxisomal CAT) [Kozulic 1987]; 113 µmol/min/mg (mitochondrial CAT) [Kozulic 1987]
Localisation in Candida tropicalis: cytoplasm [Kawamoto 1978, Kozulic 1987]; mitochondrial matrix [Kawamoto 1978, Kispal 1991, Kawachi 1996b]; microsome [Ueda 1982, Ueda 1984a, Bieber 1986, Kozulic 1987]; mitochondrion [Ueda 1982, Ueda 1984a, Ueda 1984b, Bieber 1986, Kozulic 1987, Kispal 1991, Jernejc 1996, Kawachi 1996a, Kawachi 1996b, Sheridan 1996]; peroxisome [Ueda 1982, Ueda 1984a, Ueda 1984b, Bieber 1986, Kozulic 1987, Jernejc 1996, Kawachi 1996a, Kawachi 1996b, Sheridan 1996]; cytosol [Jernejc 1996, Kawachi 1996a]
Subunits in Candida tropicalis: octamer (4 * 64000 + 4 * 57000, peroxisomal enzyme, heterooligomer, SDS-PAGE) [Ueda 1984a, Ueda 1984b, Kozulic 1987]; octamer (4 * 64000 + 4 * 52000, mitochondrial enzyme, heterooligomer, SDS-PAGE) [Ueda 1984a, Ueda 1984b, Kozulic 1987]; octamer (8 * 64000, SDS-PAGE, immunoblotting) [Kozulic 1987]; dimer [Jernejc 1996]
Molecular weight in Candida tropicalis: 60000 Da (SDS-PAGE) [Claus 1982]; 52000 Da (4 * 64000 + 4 * 52000, mitochondrial enzyme, heterooligomer, SDS-PAGE) [Ueda 1984a, Ueda 1984b, Kozulic 1987]; 57000 Da (4 * 64000 + 4 * 57000, peroxisomal enzyme, heterooligomer, SDS-PAGE) [Ueda 1984a, Ueda 1984b, Kozulic 1987]; 64000 Da (4 * 64000 + 4 * 57000, peroxisomal enzyme, heterooligomer, SDS-PAGE) [Ueda 1984a, Ueda 1984b]; 64000 Da (4 * 64000 + 4 * 52000, mitochondrial enzyme, heterooligomer, SDS-PAGE) [Ueda 1984a, Ueda 1984b]; 415000 Da (peroxisomal enzyme, meniscus depletion technique) [Ueda 1984a]; 420000 Da (gel filtration, analytical ultracentrifugation) [Ueda 1984a, Kozulic 1987]; 426000 Da (mitochondrial enzyme, meniscus depletion technique) [Ueda 1984a]; 64000 Da (SDS-PAGE) [Kozulic 1987, Kawachi 1996b]; 540000 Da (gel filtration) [Kozulic 1987]; 66000 Da (mitochondrial CAT) [Kawachi 1996a]; 68000 Da (peroxisomal and cytosolic CAT) [Kawachi 1996a]; 66450 Da (deduced amino acid sequence, mitochondrial enzyme) [Kawachi 1996b]; 68190 Da (deduced amino acid sequence, peroxisomal enzyme) [Kawachi 1996b]; 70710 Da (nucleotide sequence analysis) [Kawachi 1996b]
pH optimum in Candida tropicalis: 8 [Ueda 1982, Sheridan 1996]; 7.2 [Jernejc 1996]; 7.5-7.8 (peroxisomal enzyme) [Sheridan 1996]
Stability in Candida tropicalis: inactivated under the conditions of freeze/thaw [Ueda 1982]
Cloning in Candida tropicalis: both enzymes encoded by one gene, CT-CAT, cloned and expressed in Saccharomyces cerevisiae [Kawachi 1996a]; genomic DNA clone isolated from the yeast lambda EMBL library sequenced and expressed in Saccharomyces cerevisiae [Kawachi 1996b]
Purification in Candida tropicalis: mitochondrial and peroxisomal enzyme [Ueda 1982]
Application in Candida tropicalis: analysis (specific activity is higher than in commercial preparations from other sources, enzyme prepared from yeast may be used for determination of carnitine in biological materials, this preparation is free of acetyl-CoA-deacetylase activity) [Claus 1982]
Names used in Candida tropicalis: CAT [Kawamoto 1978, Kozulic 1987, Jernejc 1996, Kawachi 1996a, Sheridan 1996]; CT-CAT [Kawachi 1996b]

Protein in Bos taurus: beef [Farrell 1984, Bieber 1981, Alhomida 1996c]; ox [Edwards 1974]; bovine; beef; Holstein bulls [Huckle 1983]; bovine [Kispal 1991, Jernejc 1996, Abbas 1998]
Natural substrates and products in Bos taurus: acetyl-CoA + carnitine <=> O-acetylcarnitine + CoASH [Farrell 1984, Edwards 1974, Bieber 1981, Huckle 1983, Kispal 1991, Alhomida 1996c, Jernejc 1996, Abbas 1998]; acyl-CoA + carnitine <=> acylcarnitine + CoASH [Farrell 1984, Edwards 1974, Bieber 1981, Huckle 1983, Kispal 1991, Alhomida 1996c, Jernejc 1996, Abbas 1998]; acylcarnitine + CoASH <=> acyl-CoA + carnitine [Farrell 1984, Edwards 1974, Bieber 1981, Huckle 1983, Kispal 1991, Alhomida 1996c, Jernejc 1996, Abbas 1998]; O-acetylcarnitine + CoASH <=> acetyl-CoA + carnitine [Farrell 1984, Edwards 1974, Bieber 1981, Kispal 1991, Alhomida 1996c, Jernejc 1996, Abbas 1998]; O-acetylcarnitine + CoASH <=> acetyl-CoA + carnitine (mitochondrial fatty acid transport) [Huckle 1983]
Substrates and products in Bos taurus: acetyl-CoA + L-(-)carnitine <=> O-acetylcarnitine + CoASH [Farrell 1984, Edwards 1974, Bieber 1981, Huckle 1983, Kispal 1991, Alhomida 1996c, Jernejc 1996, Abbas 1998]; n-butyryl-CoA + carnitine <=> n-butyrylcarnitine + CoASH [Farrell 1984, Huckle 1983, Alhomida 1996c]; n-butyrylcarnitine + CoASH <=> n-butyryl-CoA + carnitine [Farrell 1984, Huckle 1983, Alhomida 1996c]; O-acetylcarnitine + CoASH <=> acetyl-CoA + L-(-)carnitine [Farrell 1984, Edwards 1974, Bieber 1981, Huckle 1983, Kispal 1991, Alhomida 1996c, Jernejc 1996, Abbas 1998]; octanoyl-CoA + carnitine <=> octanoylcarnitine + CoASH [Farrell 1984, Huckle 1983]; octanoylcarnitine + CoASH <=> octanoyl-CoA + carnitine [Farrell 1984, Huckle 1983]; propionyl-CoA + L-(-)carnitine <=> propionylcarnitine + CoASH [Farrell 1984, Bieber 1981, Huckle 1983, Alhomida 1996c]; propionylcarnitine + CoASH <=> propionyl-CoA + L-(-)carnitine [Farrell 1984, Bieber 1981, Huckle 1983, Alhomida 1996c]; CoA + O-acetyl-L-carnitine -> acetyl-CoA + L-carnitine [Huckle 1983]; isobutyryl-CoA + carnitine <=> isobutyrylcarnitine + CoASH [Huckle 1983]; isobutyrylcarnitine + CoASH <=> isobutyryl-CoA + carnitine [Huckle 1983]; isovaleryl-CoA + carnitine <=> isovalerylcarnitine + CoASH [Huckle 1983]; isovalerylcarnitine + CoASH <=> isovaleryl-CoA + carnitine [Huckle 1983]; D-carnitine is no substrate [Huckle 1983]; n-valeryl-CoA + carnitine <=> n-valerylcarnitine + CoASH [Huckle 1983]; n-valerylcarnitine + CoASH <=> n-valeryl-CoA + carnitine [Huckle 1983]
Inhibitors (-) in Bos taurus: D-carnitine [Farrell 1984, Huckle 1983]; Zn2+ [Farrell 1984, Huckle 1983, Jernejc 1996]; 5,5'-dithio-bis(2-nitrobenzoic acid) [Huckle 1983]; acetyl-CoA [Huckle 1983]; acetyl-L-(-)-carnitine [Huckle 1983]; acetylcarnitine [Huckle 1983]; Ca2+ [Huckle 1983, Jernejc 1996]; CoASH [Huckle 1983]; L-(-)-carnitine [Huckle 1983]; N-ethylmaleimide [Huckle 1983]; palmitoyl-CoA [Huckle 1983]; Hg2+ [Jernejc 1996]
Ki in Bos taurus: 0.015 mM for CoASH (sperm enzyme) [Huckle 1983]; 0.016 mM for palmitoyl-CoA [Huckle 1983]; 0.021 mM for CoASH (heart enzyme) [Huckle 1983]; 0.047 mM for acetyl-CoA (heart enzyme) [Huckle 1983]; 0.052 mM for acetyl-CoA (sperm enzyme) [Huckle 1983]; 0.25 mM for L-(-)-carnitine (heart enzyme) [Huckle 1983]; 0.31 mM for L-(-)-carnitine (sperm enzyme) [Huckle 1983]; 0.81 mM for acetyl-L-(-)-carnitine (heart enzyme) [Huckle 1983]; 0.98 mM for acetyl-L-(-)-carnitine (sperm enzyme) [Huckle 1983]; 1.1 mM for D-carnitine [Huckle 1983]
KM in Bos taurus: 0.009 mM for CoASH [Huckle 1983]; 0.012 mM for acetyl-CoA (sperm enzyme) [Huckle 1983]; 0.014 mM for propionyl-CoA [Huckle 1983]; 0.015 mM for acetyl-CoA [Huckle 1983]; 0.02 mM for acetyl-CoA (heart enzyme) [Huckle 1983]; 0.041 mM for n-butyryl-CoA [Huckle 1983]; 0.049 mM for isobutyryl-CoA [Huckle 1983]; 0.071 mM for n-valeryl-CoA [Huckle 1983]; 0.12 mM for L-(-)-carnitine [Huckle 1983]; 0.3 mM for O-acetyl-L-carnitine (heart enzyme) [Huckle 1983]; 0.36 mM for O-acetyl-L-carnitine (sperm enzyme) [Huckle 1983]
Specific activity in Bos taurus: 71 µmol/min/mg (source heart) [Huckle 1983]; 85 µmol/min/mg (source spermatozoon) [Huckle 1983]
Source tissue in Bos taurus: heart [Farrell 1984, Edwards 1974, Bieber 1981, Huckle 1983, Kispal 1991, Alhomida 1996c, Jernejc 1996, Abbas 1998]; spermatozoon [Huckle 1983]
Subunits in Bos taurus: monomer [Farrell 1984, Alhomida 1996c]; monomer (1 * 61000, heart enzyme, SDS-PAGE) [Huckle 1983]; monomer (1 * 62000, sperm enzyme, SDS-PAGE) [Huckle 1983]
Molecular weight in Bos taurus: 62000 Da [Bieber 1981, Jernejc 1996]; 61000 Da (heart enzyme, gel filtration, SDS-PAGE) [Huckle 1983]; 62000 Da (sperm enzyme, gel filtration, SDS-PAGE) [Huckle 1983]
pH range in Bos taurus: 4-9 [Edwards 1974]
Storage in Bos taurus: 4°C, retains 60-80% activity over a period of several months [Huckle 1983]

Protein in Sus scrofa: pig [Chase 1965, Fritz 1965, Bieber 1981, Ueda 1982, Bloisi 1990, Jernejc 1996]; swine [Mittal 1980, Alhomida 1996b]; porcine [Brunner 1997]; CRAT (A9JPD4) [Robic 2009]
Natural substrates and products in Sus scrofa: acetyl-CoA + carnitine <=> O-acetylcarnitine + CoASH [Chase 1965, Fritz 1965, Mittal 1980, Bieber 1981, Ueda 1982, Bloisi 1990, Alhomida 1996b, Jernejc 1996, Brunner 1997]; acyl-CoA + carnitine <=> acylcarnitine + CoASH [Chase 1965, Fritz 1965, Mittal 1980, Bieber 1981, Ueda 1982, Bloisi 1990, Alhomida 1996b, Jernejc 1996, Brunner 1997]; acylcarnitine + CoASH <=> acyl-CoA + carnitine [Chase 1965, Fritz 1965, Mittal 1980, Bieber 1981, Ueda 1982, Bloisi 1990, Alhomida 1996b, Jernejc 1996, Brunner 1997]; O-acetylcarnitine + CoASH <=> acetyl-CoA + carnitine [Chase 1965, Fritz 1965, Mittal 1980, Bieber 1981, Ueda 1982, Bloisi 1990, Alhomida 1996b, Jernejc 1996, Brunner 1997]
Substrates and products in Sus scrofa: acetyl-CoA + L-(-)carnitine <=> O-acetylcarnitine + CoASH [Chase 1965, Fritz 1965, Mittal 1980, Bieber 1981, Ueda 1982, Bloisi 1990, Alhomida 1996b, Jernejc 1996, Brunner 1997]; O-acetylcarnitine + CoASH <=> acetyl-CoA + L-(-)carnitine [Chase 1965, Fritz 1965, Mittal 1980, Bieber 1981, Ueda 1982, Bloisi 1990, Alhomida 1996b, Jernejc 1996, Brunner 1997]; acetyl-CoA + (-)-norcarnitine <=> acetylnorcarnitine + CoASH (beta-hydroxy-gamma-dimethylaminobutyrate) [Fritz 1965]; acetyl-CoA + DL-beta-hydroxy-gamma-aminobutyrate <=> beta-hydroxybutyrate + CoASH (non-methylated derivative of carnitine) [Fritz 1965]; acetyl-CoA + DL-norcarnitine <=> acetylnorcarnitine + CoASH (beta-hydroxy-gamma-dimethylaminobutyrate) [Fritz 1965]; only (-) optical isomers are substrates, unnatural (+) isomers are competitive inhibitors [Fritz 1965]; decanoyl-CoA + carnitine <=> decanoylcarnitine + CoASH [Ueda 1982, Bloisi 1990]; decanoylcarnitine + CoASH <=> decanoyl-CoA + carnitine [Ueda 1982, Bloisi 1990]; hexanoyl-CoA + carnitine <=> hexanoylcarnitine + CoASH [Ueda 1982]; hexanoylcarnitine + CoASH <=> hexanoyl-CoA + carnitine [Ueda 1982]
Inhibitors (-) in Sus scrofa: (+)-acetylcarnitine (competitive inhibition) [Fritz 1965]; (+)-carnitine [Fritz 1965]; (-)-acetylcarnitine (noncompetitive inhibition) [Fritz 1965]; 5,5'-dithio-bis(2-nitrobenzoic acid) [Fritz 1965, Ueda 1982]; acetylcarnitine [Fritz 1965, Mittal 1980]; carnitine nitrile [Fritz 1965]; choline [Fritz 1965]; deoxycarnitine (competitive inhibition) [Fritz 1965]; DL-acetyl-beta-methylcholine [Fritz 1965]; DL-acetylcarnitine (competitive inhibition) [Fritz 1965]; DL-carnitine [Fritz 1965]; gamma-aminobutyrate [Fritz 1965]; HgCl2 [Fritz 1965]; iodoacetamide [Fritz 1965, Mittal 1980]; N-ethylmaleimide [Fritz 1965, Mittal 1980]; p-hydroxymercuribenzoate [Fritz 1965, Mittal 1980]; Prostigmine [Fritz 1965]; tensilon [Fritz 1965]; Hg2+ [Jernejc 1996]; Zn2+ [Jernejc 1996]
Ki in Sus scrofa: 0.25 mM for (+)-acetylcarnitine [Fritz 1965]; 0.39 mM for DL-acetylcarnitine [Fritz 1965]; 0.62 mM for DL-carnitine [Fritz 1965]; 1.2 mM for deoxynorcarnitine [Fritz 1965]; 2.1 mM for (+)carnitine [Fritz 1965]; 2.3 mM for deoxycarnitine [Fritz 1965]; 12 mM for Prostigmine [Fritz 1965]; 15 mM for tensilon [Fritz 1965]; 27 mM for choline [Fritz 1965]; 44 mM for gamma-aminobutyrate [Fritz 1965]; 71 mM for DL-acetyl-beta-methylcholine [Fritz 1965]
KM in Sus scrofa: 0.041 mM for CoASH [Fritz 1965]; 0.31 mM for (-)carnitine [Fritz 1965]; 1.6 mM for (-)-norcarnitine [Fritz 1965]; 3.2 mM for DL-norcarnitine [Fritz 1965]; 40 mM for DL-beta-hydroxy-gamma-aminobutyrate [Fritz 1965]
Source tissue in Sus scrofa: heart [Chase 1965, Fritz 1965, Mittal 1980, Bieber 1981, Bloisi 1990, Alhomida 1996b, Jernejc 1996, Brunner 1997]; kidney [Bieber 1981, Bloisi 1990]
pH optimum in Sus scrofa: 8.7 [Bloisi 1990, Jernejc 1996]
Purification in Sus scrofa: partially [Chase 1965, Fritz 1965, Mittal 1980, Bieber 1981]
Names used in Sus scrofa: carnitine acetyltransferase [Robic 2009]

References:
[Farrell 1984] Farrell, S.O.; Fiol, C.J.; Reddy, J.K.; Bieber, L.L. Properties of purified carnitine acyltransferases of mouse liver peroxisomes (1984), J. Biol. Chem., 259, 13089-13095.
[Chase 1965] Chase, J.F.A.; Pearson, D.J.; Tubbs, P.K. The preparation of crystalline carnitine acetyltransferase (1965), Biochim. Biophys. Acta, 96, 162-165.
[Fritz 1965] Fritz, I.B.; Schultz, S.K. Carnitine acetyltransferase. II. Inhibition by carnitine analogues and by sulfhydryl reagents (1965), J. Biol. Chem., 240, 2188-2192.
[White 1973] White, H.L.; Wu, J.C. Choline and carnitine acetyltransferases of heart (1973), Biochemistry, 12, 841-846.
[Edwards 1974] Edwards, Y.H.; Chase, J.F.A.; Edwards, M.R.; Tubbs, P.K. Carnitine acetyltransferase: the question of multiple forms (1974), Eur. J. Biochem., 46, 209-215.
[Christiansen 1978] Christiansen, R.Z.; Bremer, J. Acetylation of tris(hydroxymethyl)aminomethane (Tris) and Tris derivatives by carnitine acetyltransferase (1978), FEBS Lett., 86, 99-102.
[Kawamoto 1978] Kawamoto, S.; Ueda, M.; Nozaki, C.; Yamamura, M.; Tanaka, A.; Fukui, S. Localization of carnitine acetyltransferase in peroxisomes and in mitochondria of n-alkane-grown Candida tropicalis (1978), FEBS Lett., 96, 37-40.
[Mittal 1980] Mittal, B.; Kurup, C.K.R. Purification of clofibrate-induced carnitine acetyltransferase from rat liver mitochondria (1980), Biochim. Biophys. Acta, 619, 90-97.
[Bieber 1981] Bieber, L.L.; Markwell, M.A.K. Peroxisomal and microsomal carnitine acetyltransferases (1981), Methods Enzymol., 71, 351-358.
[Claus 1982] Claus, R.; Kaeppeli, O.; Fiechter, A. Purification of carnitine acetyltransferase from Candida tropicalis (1982), Anal. Biochem., 127, 376-379.
[Ueda 1982] Ueda, M.; Tanaka, A.; Fukui, S. Peroxisomal and mitochondrial carnitine acetyltransferases in alkane-grown yeast Candida tropicalis (1982), Eur. J. Biochem., 124, 205-210.
[Huckle 1983] Huckle, W.R.; Tamblyn, T.M. Purification and properties of carnitine acetyltransferases from bovine spermatozoa and heart (1983), Arch. Biochem. Biophys., 226, 94-110.
[Miyazawa 1983] Miyazawa, S.; Ozasa, H.; Furuta, S.; Osumi, T.; Hashimoto, T. Purification and properties of carnitine acetyltransferase from rat liver (1983), J. Biochem., 93, 439-451.
[Ueda 1984a] Ueda, M.; Tanaka, A.; Fukui, S. Characterization of peroxisomal and mitochondrial carnitine acetyltransferases purified from alkane-grown Candida tropicalis (1984), Eur. J. Biochem., 138, 445-449.
[Ueda 1984b] Ueda, M.; Tanaka, A.; Horikawa, S.; Numa, S.; Fukui, S. Synthesis in vitro of precursor-type carnitine acetyltransferase with messenger RNA from Candida tropicalis (1984), Eur. J. Biochem., 138, 451-457.
[Zhong 1985] Zhong, J.; Fong, J.C.; Schulz, H. Inhibition of carnitine acetyltransferase by metabolites of 4-pentenoic acid (1985), Arch. Biochem. Biophys., 240, 524-529.
[Bieber 1986] Bieber, L.L.; Fiol, C. Purification and assay of carnitine acyltransferases (1986), Methods Enzymol., 123, 276-284.
[Gandour 1986] Gandour, R.D.; Colucci, W.J.; Stelly, T.C.; Brady, P.S.; Brady, L.J. Active-site probes of carnitineacyltransferases. Inhibition of carnitine acetyltransferase by hemiacetylcarnitinium, a reaction intermediate analogue (1986), Biochem. Biophys. Res. Commun., 138, 735-741.
[Kozulic 1987] Kozulic, B.; Käppeli, O.; Meussdoerffer, F.; Fiechter, A. Characterization of a soluble carnitine acetyltransferase from Candida tropicalis (1987), Eur. J. Biochem., 168, 245-250.
[Bloisi 1990] Bloisi, W.; Colombo, I.; Garavaglia, B.; Giardini, R.; Finocchiaro, G.; Didonato, S. Purification and properties of carnitine acetyltransferase from human liver (1990), Eur. J. Biochem., 189, 539-546.
[Kispal 1991] Kispal, G.; Cseko, J.; Alkonyi, I.; Sandor, A. Isolation and characterization of carnitine acetyltransferase from S. cerevisiae (1991), Biochim. Biophys. Acta, 1085, 217-222.
[Saeed 1993] Saeed, A.; McMillin, J.B.; Wolkowicz, P.E.; Brouillette, W.J. Carnitine acyltransferase enzymic catalysis requires a positive charge on the carnitine cofactor (1993), Arch. Biochem. Biophys., 305, 307-312.
[Alhomida 1996a] Alhomida, A.S. Inhibition studies of the carnitine acetyltransferase from skeletal muscle of the camel (Camelus dromedarius) by sulfhydryl reagents and metal ions (1996), Biochem. Mol. Biol. Int., 39, 923-931.
[Alhomida 1996b] Alhomida, A.S.; Al-Jafari, A.A.; Duhaiman, A.S.; Rabbani, N.; Junaid, M.A. Kinetic properties of purified carnitine acetyltransferase from the skeletal muscle of Arabian camel (Camelus dromedarius) (1996), Biochimie, 78, 204-208.
[Alhomida 1996c] Alhomida, A.S.; Duhaiman, A.S.; Al-Jafari, A.A.; Junaid, M.A. Purification of carnitine acetyltransferase from skeletal muscle of the camel (Camelus dromedarius) (1996), Mol. Cell. Biochem., 165, 95-101.
[Jernejc 1996] Jernejc, K.; Legisa, M. Purification and properties of carnitine acetyltransferase from citric acid producing Aspergillus niger (1996), Appl. Biochem. Biotechnol., 60, 151-158.
[Kawachi 1996a] Kawachi, H.; Atomi, H.; Ueda, M.; Hashimoto, N.; Kobayashi, K.; Yoshida, T.; Kamasawa, N.; Osumi, M.; Tanaka, A. Individual expression of Candida tropicalis peroxisomal and mitochondrial carnitine acetyltransferase-encoding genes and subcellular localization of the products in Saccharomyces cerevisiae (1996), J. Biochem., 120, 731-735.
[Kawachi 1996b] Kawachi, H.; Atomi, H.; Ueda, M.; Tanaka, A. Peroxisomal and mitochondrial carnitine acetyltransferases of the n-alkane-assimilating yeast Candida tropicalis. Analysis of gene structure and translation products (1996), Eur. J. Biochem., 238, 845-852.
[Sheridan 1996] Sheridan, R.; Ratledge, C. Changes in cell morphology and carnitine acetyltransferase activity in Candida albicans following growth on lipids and serum and after in vivo incubation in mice (1996), Microbiology, 142, 3171-3180.
[Brunner 1997] Brunner, S.; Kramar, K.; Denhardt, D.T.; Hofbauer, R. Cloning and characterization of murine carnitine acetyltransferase: evidence for a requirement during cell cycle progression (1997), Biochem. J., 322, 403-410.
[Abbas 1998] Abbas, A.S.; Wu, G.; Schulz, H. Carnitine acetyltransferase is not a cytosolic enzyme in rat heart and therefore cannot function in the energy-linked regulation of cardiac fatty acid oxidation (1998), J. Mol. Cell. Cardiol., 30, 1305-1309.
[Lian 2002] Lian, W.; Govindasamy, L.; Gu, Y.; Kukar, T.; Agbandje-McKenna, M.; McKenna, R.; Wu, D. Crystallization and preliminary X-ray crystallographic studies on recombinant human carnitine acetyltransferase (2002), Acta Crystallogr. Sect. D, 58, 1193-1194.
[Liu 2002] Liu, J.; Killilea, D.W.; Ames, B.N. Age-associated mitochondrial oxidative decay: improvement of carnitine acetyltransferase substrate-binding affinity and activity in brain by feeding old rats acetyl-L-carnitine and/or R-alpha -lipoic acid (2002), Proc. Natl. Acad. Sci. USA, 99, 1876-1881.
[Robic 2009] Robic, A.; Faraut, T.; Liaubet, L.; Milan, D. The carnitine acetyltransferase gene (CRAT): a characterization of porcine transcripts with insights into the 5-end variants of mammalian transcripts and their possible sub-cellular localization (2009), Cell. Mol. Biol. Lett., 14, 90-99.